Galbeta1->3acyl1Gro (cpd02647) in ModelSEED biochemistry

formula C10H17O9R, charge 0, mass 282.0; SMILES *C(=O)O[C@H](CO)CO[C@@H]1O[C@H](CO)[C@H](O)[C@H](O)[C@H]1O

Synonyms: (2R)-2-acyloxy-3-hydroxypropyl beta-D-galactopyranoside; 2-Acyl-3-O-(beta-D-galactosyl)-sn-glycerol; Gal-beta1->3acyl1Gro; Mono-beta-D-galactosylacylglycerol; Monogalactosyl-monoacylglycerol; a 2-acyl-3-O-(beta-D-galactosyl)-sn-glycerol; sn-3-D-Galactosyl-sn-2-acylglycerol

KEGG C04315; ChEBI 18063

Formed in:
- 2 MGDG <=> Galbeta1->3acyl1Gro + acyl1->6Galbeta1->3acyl2Gro (rxn06704, EC 2.3.1.134)
Consumed in:
- Galbeta1->3acyl1Gro + Acyl-[acyl-carrier protein] <=> ACP + MGDG (rxn06703, EC 2.3.1.141)
- Galbeta1->3acyl1Gro + Long-Chain-Acyl-ACPs <=> ACP + a 1,2-diacyl-3-O-(beta-D-galactosyl)-sn-glycerol (rxn49114)